Organism: Saccharomyces cerevisiae S288C
Source: YeastCyc 27.5

Reactions in order:
1. β-D-fructofuranose 6-phosphate <=> D-mannopyranose 6-phosphate (EC 5.3.1.8)
   enzyme: mannose-6-phosphate isomerase, encoded by PMI40 (YER003C)
2. D-mannopyranose 6-phosphate => α-D-mannose 1-phosphate (EC 5.4.2.8)
   enzyme: phosphomannomutase, encoded by SEC53 (YFL045C)
3. H+ + α-D-mannose 1-phosphate + GDP => GDP-α-D-mannose + phosphate (EC 2.7.7.22)
   enzyme: General Control Derepressed, encoded by GCD6 (YDR211W); evidence: computational, PMID 15189570
4. a dolichyl phosphate + GDP-α-D-mannose => a dolichyl β-D-mannosyl phosphate + GDP (EC 2.4.1.83)
   enzyme: dolichyl-phosphate mannose synthase, encoded by DPM1 (YPR183W); activated by Mg2+; inhibited by N-ethylmaleimide, amphomycin; Km GDP-α-D-mannose 1.5 µM, a dolichyl phosphate 10.7 µM; evidence: experimental, PMID 10891068, 8344954, 8226966, 6951194. Note: The active site residues of this enzyme have been analyzed using fluorescent resonance energy transfer [PMID 10891068]. Mutation analysis has shown that the hydrophobic domain is not essential for enzyme activity, or growth of yeast [PMID 8344954]. The enzyme has been expressed in E. coli and purified [PMID 8226966]. A partially purified enzyme was shown to require divalent metal ions such as Mg2+ [PMID 6951194, 6989607].

Genes (4): PMI40, SEC53, GCD6, DPM1

The pathway described above is: dolichyl phosphate D-mannose biosynthesis

Identifier: PWY3O-123
Pathway class: Sugar Biosynthesis
Linked pathways: a dolichyl β-D-mannosyl phosphate -> protein N-glycosylation (eukaryotic) initial steps
Evidence: computational, experimental
References: PMID 9878760
